PHGDH: innate immunity interactions
Curated in InnateDB. Organism: Homo sapiens.

- APP physically associates with PHGDH (physical association). protein array, PMID 21832049
- RNF2 (RING1B) physically associates with PHGDH (physical association). anti bait coimmunoprecipitation, epithelial cell, prostate gland, PMID 24457600